A human signalling or metabolic network element (an asterisk marks a variant)

[Definition]
LMP1 -> JAK3 -> (STAT3+STAT1)

[Steps]
1) LMP1 activates JAK3.
2) JAK3 activates (STAT3+STAT1).

[Perturbants]
- K19459 (LMP1)  LMP1; EBV latent membrane protein 1

[Genes]
- JAK3; Janus kinase 3 (GeneID 3718)
- STAT3; signal transducer and activator of transcription 3 (GeneID 6774)
- STAT1; signal transducer and activator of transcription 1 (GeneID 6772)

This network is EBV LMP1 to Jak-STAT signaling pathway.
KEGG network element N00486, Homo sapiens
Type: Pathogen

[Network maps]
- JAK-STAT signaling (nt06518)
- Epstein-Barr virus (EBV) (nt06165)

[Pathways]
- Epstein-Barr virus infection (hsa05169)

[Diseases]
- Burkitt lymphoma (H00008)
- Hodgkin lymphoma (H00007)
- Nasopharyngeal cancer (H00054)

[References]
- Thorley-Lawson DA. Epstein-Barr virus: exploiting the immune system. Nat Rev Immunol 1:75-82 (2001) doi:10.1038/35095584
- Dawson CW et al. The role of the EBV-encoded latent membrane proteins LMP1 and LMP2 in the pathogenesis of nasopharyngeal carcinoma (NPC). Semin Cancer Biol 22:144-53 (2012) doi:10.1016/j.semcancer.2012.01.004
- Eliopoulos AG and Young LS. LMP1 structure and signal transduction. Semin Cancer Biol 11:435-44 (2001) doi:10.1006/scbi.2001.0410
